adipate biosynthesis

Organisms with evidence: Pseudomonas sp. Y2, Escherichia coli str. K-12 substr. MG1655, Pseudomonas putida, Pseudomonas knackmussii
Source: MetaCyc
The source copy stores no step order; order and directions below are inferred from shared metabolites.

Identifier: PWY-8347
Synonyms: reverse adipate degradation pathway; RADP
Pathway class: Carbohydrate Biosynthesis
Expected taxonomic range: Bacteria

Reaction steps:
1. succinyl-CoA + acetyl-CoA <=> 3-oxoadipyl-CoA + coenzyme A (EC 2.3.1.174; RXN-3641)
   enzyme: β-ketoadipyl CoA thiolase, gene not recorded (protein β-ketoadipyl CoA thiolase subunit); inhibited by Cu2+, 5-chloro-4-oxopentanoate (uncompetitive), 2-chloro-3-oxoadipate (uncompetitive), 2-hydroxy-3-oxoadipate (uncompetitive), Zn2+, hydrogen cyanide
   enzyme: 3-oxoadipyl-CoA thiolase [Pseudomonas sp. Y2], encoded by paaJ (Q845J8)
   enzyme: β-ketoadipyl-CoA thiolase [Escherichia coli], encoded by paaJ (b1397); located in cytosol
   enzyme: succinyl-CoA:acetyl-CoA C-succinyltransferase [Pseudomonas putida], encoded by pcaF (Q51956)
   enzyme: beta-ketoadipyl-CoA thiolase [Pseudomonas knackmussii], encoded by pcaF
2. H+ + 3-oxoadipyl-CoA + NADH <=> (3S)-hydroxyadipyl-CoA + NAD+ (EC 1.1.1.35; RXN0-2044)
   enzyme: 3-hydroxyadipyl-CoA dehydrogenase [Escherichia coli], encoded by paaH (b1395)
3. (3S)-hydroxyadipyl-CoA <=> trans-2,3-dehydroadipyl-coA + H2O (EC 4.2.1.17; RXN-2425)
   enzyme: 2,3-dehydroadipyl-CoA hydratase [Pseudomonas sp. Y2], encoded by paaF (Q845K2)
4. trans-2,3-dehydroadipyl-coA + FADH2 => adipoyl-CoA + FAD + H+ (RXN-22975)
   enzyme: 5-carboxy-2-pentenoyl-CoA reductase, gene not recorded
5. adipoyl-CoA + ADP + phosphate <=> adipate + coenzyme A + ATP (EC 6.2.1.5; RXN-22974)
   enzyme: adipate--CoA ligase, gene not recorded

Genes (4): paaJ, pcaF, paaH, paaF
